p53-Bcl-xL complex, DNA-damage induced
Organism: Mus musculus
Source: CORUM 5.0

Subunits:
1. Bcl2l1
2. Tp53